Curated chemical-gene interactions, Comparative Toxicogenomics Database
Organism: Homo sapiens

Interactions in context:
- AKR1C1 protein results in increased chemical synthesis of the compound (PMID 30406992)
- [AKR1C1 protein results in increased reduction of 3-nitrobenzanthrone] which results in increased chemical synthesis of the compound (PMID 30406992)
- AKR1C2 protein results in increased chemical synthesis of the compound (PMID 30406992)
- [AKR1C2 protein results in increased reduction of 3-nitrobenzanthrone] which results in increased chemical synthesis of the compound (PMID 30406992)
- AKR1C3 protein results in increased chemical synthesis of the compound (PMID 30406992)
- [AKR1C3 protein results in increased reduction of 3-nitrobenzanthrone] which results in increased chemical synthesis of the compound (PMID 30406992)
- NQO1 protein results in increased chemical synthesis of the compound (PMID 30406992)
- [NQO1 protein results in increased reduction of 3-nitrobenzanthrone] which results in increased chemical synthesis of the compound (PMID 30406992)

Compound: N-hydroxy-3-aminobenzanthrone (MeSH C543590)
